Reaction: H2O + Phosphatidylinositol-3,4,5-trisphosphate <-> Phosphate + 1-Phosphatidyl-D-myo-inositol 4,5-bisphosphate (SABIO-RK)
Pathways: Inositol phosphate metabolism; Metabolic pathways; Phosphatidylinositol signaling system
KEGG Reaction: R04513

Rattus norvegicus: phosphatidylinositol-3,4,5-trisphosphate 3-phosphatase (EC 3.1.3.67), Ptprq (O88488). Source: Protein tyrosine phosphatase RQ is a phosphatidylinositol phosphatase that can regulate cell survival and proliferation (PMID 12802008).
  H2O + Phosphatidylinositol-3,4,5-trisphosphate => Phosphate + 1-Phosphatidyl-D-myo-inositol 4,5-bisphosphate
  values for mutant cytoplasmic domain GST-fusion, 37.0 °C: Km(Phosphatidylinositol-3,4,5-trisphosphate) 0.000125 M